Automatic matches of the figure's words to Homo sapiens gene names (unchecked): APOL2, APOL1, APOL3

Caption: Localization, trafficking and secretion of APOL1. The main pools of APOL1 are detected at the endoplasmic reticulum (ER) with further portions reported at the plasma membrane (PM), early/late endosome (EE/LE, also called multivesicular body, MVB), lysosome and endolysosome (EL), mitochondria and Golgi apparatus as well as at Lipid droplets (LD) and high-density lipoprotein (HDL) particles. Recycling and degradation could be mediated via the endolysosomal-autophagic system. Acidification of APOL1 may take place in the endolysosomal pathway or the conventional secretion via the Golgi apparatus (turquoise arrows). Mitochondrial APOL1 could integrate both into the outer or inner mitochondrial membrane (OMM, IMM) and transported via mitochondria-derived vesicles (MDV). Possible pathways for APOL1 secretion (orange arrows) could be conventional secretion (a), or unconventional secretion (b). In addition, transport via LD or HDL particles is possible (thick black arrows). Both arise within the ER, which leads to a lipid mono- or bilayer perhaps containing ER-located APOL1 proteins encapsulating them when released (c). A reported association of APOL1 with cholesterol, which is produced in the ER may also be part of the trafficking and release of APOL1 (d). Inset: Independent of its localization, APOL1 can appear as a membrane-associated protein (in luminal or cytoplasmic orientations), as secretory or luminal protein, as an integral transmembrane protein, or even as pore-forming protein
Paper: A Cell Biologist’s View on APOL1: What We Know and What We Still Need to Address. Verena Höffken, et al. Cells. 2025 Jul;14(13). PMC12248542, F3
Pathway figure: Localization, trafficking and secretion of APOL1
